Pentose phosphate pathway in Desulfitobacterium hafniense (strain DSM 10664 / DCB-2)

Class: Carbohydrate degradation

Sub-pathway: D-glyceraldehyde 3-phosphate and beta-D-fructose 6-phosphate from D-ribose 5-phosphate and D-xylulose 5-phosphate (non-oxidative stage)
Step 2 of 3: Transaldolase, gene tal (Dhaf_4838), UniProt B8FZ81, EC 2.2.1.2
  D-sedoheptulose 7-phosphate + D-glyceraldehyde 3-phosphate = D-erythrose 4-phosphate + beta-D-fructose 6-phosphate [RHEA:17053]
  Location: Cytoplasm
  Function: Transaldolase involved in the non-oxidative phase in the pentose phosphate pathway. Catalyzes the reversible conversion of sedoheptulose-7-phosphate and D-glyceraldehyde 3-phosphate into erythrose-4-phosphate and beta-D-fructose 6-phosphate. Transaldolase is important for the balance of metabolites in the pentose-phosphate pathway.
  Evidence for the pathway: by sequence model
